Multi-omic study identified up- and downregulated candidates in acquired trastuzumab-resistant BT-474.r2T cells compared to parental sensitive BT-474 cells
The Hippo Pathway Transducers YAP1/TEAD Induce Acquired Resistance to Trastuzumab in HER2-Positive Breast Cancer. Paula González-Alonso, et al. Cancers (Basel). 2020 May;12(5):1108. PMC7281325, F3

Multi-omic study identified up- and downregulated candidates in acquired trastuzumab-resistant BT-474.r2T cells compared to parental sensitive BT-474 cells. Prediction map of molecular interactions among candidates involved in our model of acquired resistance to trastuzumab, according to phosphorylation signals of the identified candidates by SILAC phosphoproteomic analysis (≥two out of three overlaps, ≥1.5-fold change) and mRNA expression microarrays (BT-474 vs. BT-474.r2T cells, both untreated and treated with trastuzumab, ≥ 2-fold change). Ellipse nodes shows identified proteins. Phosphorylated residues are indicated, and squares show quantification time points for SILAC experiments; rectangle shows identified mRNAs. Negative regulation (blue scale: 43 Class 1 phosphosites, 19 mRNAs) and positive regulation (red scale: 43 Class 1 phosphosites, 16 mRNAs) are indicated; yellow-labeled nodes show the known kinases identified; white-labelled time points shows missing values.

Automatic matches of the figure's words to Homo sapiens gene names (unchecked): VAPB, MARCKS, CTTN, ARHGAP35, MISP, ARFGEF2, VSIG2, PCM1, COG3, DBNL, RS1, DBN1, PXN, AHNAK, SPTBN1, MAP4, FLNA, MCM2, NEK9, PLEC, SRRM2, DDX21, IKZF3, DUT, TCEA3, TEAD2, CNOT12, SET, SMARCC1, OAS2, CXCL10, IFIT3, PLEKHF1, TCOF1, HIRIP3, IFIT2, MED1, CD276, CXCL11, CTIF, HEY2, ASS1, IFNL2, BAD, PPFIBP2, PEA15, MUC19, BPIFB1, FMOD, KRT4, C19orf33, EMP1, PSCA, NIPAL3
